Relations of Homo sapiens GAREM1 in Comparative Toxicogenomics Database, through Pathway Commons
This database curates links between chemicals and genes. Its gene-to-gene pairs are inferred by rule, often only because both genes are linked to the same chemical, so the cited papers may not show a direct effect.

GAREM1 has its expression controlled by TGFB1 [PMID 30165855].
GAREM1 is affected by 17beta-estradiol [PMID 30165855]; Aflatoxin B2 alpha [PMID 30157460]; Arsenic Trioxide [PMID 26705709]; CGP 52608 [PMID 28238834]; CH-223191 [PMID 28655636]; FR900359 [PMID 37730182]; S-(1,2-dichlorovinyl)-L-cysteine [PMID 35811015]; aflatoxin B1 [PMID 20106945, 22100608, 27153756]; all-trans-retinoic acid [PMID 21934132]; aristolochic acid A [PMID 33212167]; arsenite(3-) [PMID 23974009]; benzo[e]pyrene [PMID 30157460]; bisphenol A [PMID 29275510, 30816183, 35598803]; cadmium dichloride [PMID 26472689]; caffeine [PMID 35688186]; copper(II) sulfate [PMID 19549813]; cyclosporin A [PMID 20106945, 25562108, 27989131]; doxorubicin [PMID 29803840]; fonofos [PMID 22847954]; formaldehyde [PMID 23649840]; hydrogen peroxide [PMID 20044591]; hydroquinone O-beta-D-glucopyranoside [PMID 17103032]; lead(0) [PMID 28903495]; leflunomide [PMID 28988120]; lipopolysaccharide [PMID 35811015].
GAREM1 is affected by melphalan [PMID 22363485]; methapyrilene [PMID 30157460]; methylmercury chloride [PMID 28001369]; paracetamol [PMID 21420995, 22230336, 29067470]; parathion [PMID 22847954]; quercetin [PMID 21632981]; rotenone [PMID 29955902]; silicon dioxide [PMID 25895662]; sunitinib [PMID 31533062]; terbufos [PMID 22847954]; thimerosal [PMID 27188386]; triadimefon [PMID 26705709]; urethane [PMID 28818685]; valproic acid [PMID 23179753, 25979313, 29154799]; vorinostat [PMID 27188386].
GAREM1 is in a complex with RORA.